PELI1 (pellino homolog 1 (Drosophila))
Signalling relations curated in SPIKE. Organism: Homo sapiens.

- Interacts with: IRAK1 (Y2H) [PMID 12496252, 16884718, 17145710]; IRAK4 (Y2H) [PMID 12496252, 17145710]; TRAF6 (Y2H) [PMID 17145710]